LDLR
Organism: Homo sapiens
Protein name: Low-density lipoprotein receptor

Receptors in cell-cell communication lists:
- LILRB5 (Leukocyte immunoglobulin-like receptor subfamily B member 5): listed by Cellinker (via LIANA)
- LRP1 (Prolow-density lipoprotein receptor-related protein 1): listed by Cellinker (via LIANA)
- LRP2 (Low-density lipoprotein receptor-related protein 2): listed by Cellinker (via LIANA)
- LRP3 (Low-density lipoprotein receptor-related protein 3): listed by Cellinker (via LIANA)
- LRP4 (Low-density lipoprotein receptor-related protein 4): listed by Cellinker (via LIANA)
- LRRC4C (Leucine-rich repeat-containing protein 4C): listed by Cellinker (via LIANA)